Complex: Cardinal-NLRP3 inflammasome
Species: Homo sapiens
Database: CORUM
Description: The association of Cardinal (CARD8) protein with NLRP3 and its function in the inflammasome is controversially discussed. (PMID:24517500, 15030775)
Synonyms: CARD8-NLRP3-PYCARD-CASP1 complex; Cardinal-NALP3 inflammasome
Functions: pattern recognition receptor signaling pathway; defense response; negative regulation of interleukin-1 production; positive regulation of interleukin-1 beta production; innate immune response; regulation of inflammatory response; canonical inflammasome complex; NLRP3 inflammasome complex; cytokine precursor processing
Disease: Increased NLRP3 inflammasome activity is responsible for Muckle-Wells autoinflammatory disorder (PMID:15030775). Aberrant activation of the NLRP3 inflammasome has been linked with several inflammatory disorders, which include cryopyrin-associated periodic syndromes, Alzheimer's disease, diabetes, and atherosclerosis. (PMID:31284572)
Cell line: THP-1 cell
Purification: anti tag coimmunoprecipitation
Reference: PMID 15030775

Subunits (4):
- CARD8 (caspase recruitment domain family member 8): Caspase recruitment domain-containing protein 8
- CASP1 (caspase 1): Caspase-1
- NLRP3 (NLR family pyrin domain containing 3): NACHT, LRR and PYD domains-containing protein 3
- PYCARD (PYD and CARD domain containing): Apoptosis-associated speck-like protein containing a CARD
